Biomass and maintenance functions in Escherichia coli ETEC H10407
Subsystem of iETEC_1333, a genome-scale metabolic model of Escherichia coli ETEC H10407. It holds 4 reactions and 2 genes.

reaction | equation | compartment | EC | gene rule | PMID
BIOMASS_Ec_iJO1366_WT_53p95M: E. coli biomass objective function (iJO1366) - WT - with 53.95 GAM estimate | 0.000223 10-Formyltetrahydrofolate [cytosol] + 0.000223 2-Demethylmenaquinol 8 [cytosol] + 2.5e-05 [2Fe-2S] iron-sulfur cluster [cytosol] + 0.000248 [4Fe-4S] iron-sulfur cluster [cytosol] + 0.000223 5-Methyltetrahydrofolate [cytosol] + 0.000279 Acetyl-CoA [cytosol] + 0.000223 Adenosylcobalamin [cytosol] + 0.499149 L-Alanine [cytosol] + 0.000223 S-Adenosyl-L-methionine [cytosol] + 0.28742 L-Arginine [cytosol] + 0.234232 L-Asparagine [cytosol] + 0.234232 L-Aspartate [cytosol] + 54.12 ATP [cytosol] + 0.000116 Bis-molybdopterin guanine dinucleotide [cytosol] + 2e-06 Biotin [cytosol] + 0.004952 Calcium [cytosol] + 0.000223 Chorismate [cytosol] + 0.004952 Chloride [cytosol] + 0.002944 Cardiolipin (tetrahexadecanoyl, n-C16:0) [periplasm] + 0.00229 Cardiolipin (tetrahexadec-9-enoyl, n-C16:1) [periplasm] + 0.00118 Cardiolipin (tetraoctadec-11-enoyl, n-C18:1) [periplasm] + 0.000168 CoA [cytosol] + 2.4e-05 Co2+ [cytosol] + 0.008151 Core oligosaccharide lipid A [extracellular space] + 0.129799 CTP [cytosol] + 0.000674 Copper [cytosol] + 0.088988 L-Cysteine [cytosol] + 0.024805 DATP [cytosol] + 0.025612 DCTP [cytosol] + 0.025612 DGTP [cytosol] + 0.024805 DTTP [cytosol] + 0.000223 Enterochelin [cytosol] + 0.000223 FAD [cytosol] + 0.006388 Fe2+ [cytosol] + 0.007428 Iron (Fe3+) [cytosol] + 0.255712 L-Glutamine [cytosol] + 0.255712 L-Glutamate [cytosol] + 0.595297 Glycine [cytosol] + 0.154187 Glycogen [cytosol] + 0.000223 Reduced glutathione [cytosol] + 0.209121 GTP [cytosol] + 48.7529 H2O [cytosol] + 0.000223 Heme O [cytosol] + 0.092056 L-Histidine [cytosol] + 0.282306 L-Isoleucine [cytosol] + 0.18569 Potassium [cytosol] + 0.437778 L-Leucine [cytosol] + 3e-06 Lipoate (protein bound) [cytosol] + 0.333448 L-Lysine [cytosol] + 3.1e-05 Malonyl CoA [cytosol] + 0.149336 L-Methionine [cytosol] + 0.008253 Magnesium [cytosol] + 0.000223 5,10-Methylenetetrahydrofolate [cytosol] + 0.000658 Manganese [cytosol] + 7e-06 Molybdate [cytosol] + 7e-06 Molybdopterin cytosine dinucleotide [cytosol] + 7e-06 Molybdopterin guanine dinucleotide [cytosol] + 0.000223 Menaquinol 8 [cytosol] + 0.001345 Two linked disacharide tripeptide murein units (uncrosslinked, middle of chain) [periplasm] + 0.000605 Two disacharide linked murein units, tripeptide crosslinked tetrapeptide (A2pm->D-ala) (middle of chain) [periplasm] + 0.005381 Two linked disacharide tetrapeptide murein units (uncrosslinked, middle of chain) [periplasm] + 0.005448 Two disacharide linked murein units, tetrapeptide corsslinked tetrapeptide (A2pm->D-ala) (middle of chain) [periplasm] + 0.000673 Three disacharide linked murein units (tetrapeptide crosslinked tetrapeptide (A2pm->D-ala) & tetrapeptide corsslinked tetrapeptide (A2pm->D-ala)) (middle of chain) [periplasm] + 0.001787 NAD+ [cytosol] + 4.5e-05 NADH [cytosol] + 0.000112 NADP+ [cytosol] + 0.000335 NADPH [cytosol] + 0.012379 Ammonium [cytosol] + 0.000307 Nickel [cytosol] + 0.012366 Phosphatidylethanolamine (dihexadecanoyl, n-C16:0) [cytosol] + 0.031798 Phosphatidylethanolamine (dihexadecanoyl, n-C16:0) [periplasm] + 0.009618 Phosphatidylethanolamine (dihexadec-9enoyl, n-C16:1) [cytosol] + 0.024732 Phosphatidylethanolamine (dihexadec-9enoyl, n-C16:1) [periplasm] + 0.004957 Phosphatidylethanolamine (dioctadec-11-enoyl, n-C18:1) [cytosol] + 0.012747 Phosphatidylethanolamine (dioctadec-11-enoyl, n-C18:1) [periplasm] + 0.005707 Phosphatidylglycerol (dihexadecanoyl, n-C16:0) [cytosol] + 0.004892 Phosphatidylglycerol (dihexadecanoyl, n-C16:0) [periplasm] + 0.004439 Phosphatidylglycerol (dihexadec-9-enoyl, n-C16:1) [cytosol] + 0.003805 Phosphatidylglycerol (dihexadec-9-enoyl, n-C16:1) [periplasm] + 0.002288 Phosphatidylglycerol (dioctadec-11-enoyl, n-C18:1) [cytosol] + 0.001961 Phosphatidylglycerol (dioctadec-11-enoyl, n-C18:1) [periplasm] + 0.180021 L-Phenylalanine [cytosol] + 0.000223 Protoheme [cytosol] + 0.214798 L-Proline [cytosol] + 0.03327 Putrescine [cytosol] + 0.000223 Pyridoxal 5'-phosphate [cytosol] + 0.000223 Ubiquinol-8 [cytosol] + 0.000223 Riboflavin [cytosol] + 0.209684 L-Serine [cytosol] + 0.000223 Siroheme [cytosol] + 0.004126 Sulfate [cytosol] + 0.006744 Spermidine [cytosol] + 9.8e-05 Succinyl-CoA [cytosol] + 0.000223 5,6,7,8-Tetrahydrofolate [cytosol] + 0.000223 Thiamine diphosphate [cytosol] + 0.246506 L-Threonine [cytosol] + 0.055234 L-Tryptophan [cytosol] + 0.133993 L-Tyrosine [cytosol] + 5.5e-05 Undecaprenyl diphosphate [cytosol] + 0.140101 UTP [cytosol] + 0.411184 L-Valine [cytosol] + 0.000324 Zinc [cytosol] → 53.95 ADP [cytosol] + 53.95 H+ [cytosol] + 53.9459 Phosphate [cytosol] + 0.749831 Diphosphate [cytosol] | several | - | - | -
BIOMASS_Ec_iJO1366_core_53p95M: E. coli biomass objective function (iJO1366) - core - with 53.95 GAM estimate | 0.000223 10-Formyltetrahydrofolate [cytosol] + 2.6e-05 [2Fe-2S] iron-sulfur cluster [cytosol] + 0.000223 2-Octaprenyl-6-hydroxyphenol [cytosol] + 0.00026 [4Fe-4S] iron-sulfur cluster [cytosol] + 0.513689 L-Alanine [cytosol] + 0.000223 S-Adenosyl-L-methionine [cytosol] + 0.295792 L-Arginine [cytosol] + 0.241055 L-Asparagine [cytosol] + 0.241055 L-Aspartate [cytosol] + 54.1248 ATP [cytosol] + 0.000122 Bis-molybdopterin guanine dinucleotide [cytosol] + 2e-06 Biotin [cytosol] + 0.005205 Calcium [cytosol] + 0.005205 Chloride [cytosol] + 0.000576 CoA [cytosol] + 2.5e-05 Co2+ [cytosol] + 0.133508 CTP [cytosol] + 0.000709 Copper [cytosol] + 0.09158 L-Cysteine [cytosol] + 0.026166 DATP [cytosol] + 0.027017 DCTP [cytosol] + 0.027017 DGTP [cytosol] + 0.026166 DTTP [cytosol] + 0.000223 FAD [cytosol] + 0.006715 Fe2+ [cytosol] + 0.007808 Iron (Fe3+) [cytosol] + 0.26316 L-Glutamine [cytosol] + 0.26316 L-Glutamate [cytosol] + 0.612638 Glycine [cytosol] + 0.215096 GTP [cytosol] + 48.6015 H2O [cytosol] + 0.094738 L-Histidine [cytosol] + 0.290529 L-Isoleucine [cytosol] + 0.195193 Potassium [cytosol] + 0.019456 KDO(2)-lipid IV(A) [extracellular space] + 0.450531 L-Leucine [cytosol] + 0.343161 L-Lysine [cytosol] + 0.153686 L-Methionine [cytosol] + 0.008675 Magnesium [cytosol] + 0.000223 5,10-Methylenetetrahydrofolate [cytosol] + 0.000691 Manganese [cytosol] + 7e-06 Molybdate [cytosol] + 0.013894 Two disacharide linked murein units, pentapeptide crosslinked tetrapeptide (A2pm->D-ala) (middle of chain) [periplasm] + 0.001831 NAD+ [cytosol] + 0.000447 NADP+ [cytosol] + 0.013013 Ammonium [cytosol] + 0.000323 Nickel [cytosol] + 0.017868 Phosphatidylethanolamine (dihexadecanoyl, n-C16:0) [cytosol] + 0.045946 Phosphatidylethanolamine (dihexadecanoyl, n-C16:0) [periplasm] + 0.054154 Phosphatidylethanolamine (dihexadec-9enoyl, n-C16:1) [cytosol] + 0.02106 Phosphatidylethanolamine (dihexadec-9enoyl, n-C16:1) [periplasm] + 0.185265 L-Phenylalanine [cytosol] + 0.000223 Protoheme [cytosol] + 0.221055 L-Proline [cytosol] + 0.000223 Pyridoxal 5'-phosphate [cytosol] + 0.000223 Riboflavin [cytosol] + 0.215792 L-Serine [cytosol] + 0.000223 Siroheme [cytosol] + 0.004338 Sulfate [cytosol] + 0.000223 5,6,7,8-Tetrahydrofolate [cytosol] + 0.000223 Thiamine diphosphate [cytosol] + 0.253687 L-Threonine [cytosol] + 0.056843 L-Tryptophan [cytosol] + 0.137896 L-Tyrosine [cytosol] + 5.5e-05 Undecaprenyl diphosphate [cytosol] + 0.144104 UTP [cytosol] + 0.423162 L-Valine [cytosol] + 0.000341 Zinc [cytosol] → 53.95 ADP [cytosol] + 53.95 H+ [cytosol] + 53.9457 Phosphate [cytosol] + 0.773903 Diphosphate [cytosol] | several | - | - | -
ATPM: ATP maintenance requirement | ATP + H2O → ADP + H+ + Phosphate | cytosol | 3.6.1.5, 3.6.3.34, 3.6.3.20, 3.6.3.53, 3.6.3.8, 3.6.3.32, 3.6.4.12, 3.6.3.48, 3.6.3.40, 3.6.3.9, 3.6.3.23, 3.6.3.22, 3.6.3.54, 3.6.3.1, 3.6.1.8, 3.6.3.29, 3.6.3.17, 3.6.3.50, 3.6.3.39, 3.6.3.19, 3.6.3.4, 3.6.3.35, 3.6.3.16, 3.6.4.4, 3.6.3.37, 3.6.4.8, 3.6.3.31, 3.6.3.6, 3.6.4.5, 3.6.3.52, 3.6.3.2, 3.6.3.14, 3.6.3.51, 3.6.3.25, 3.6.3.38, 3.6.3.33, 3.6.3.43, 3.6.4.10, 3.6.4.13, 3.6.3.3, 3.6.3.10, 3.6.3.24, 3.6.3.44, 3.6.3.15, 3.6.3.5, 3.6.1.3, 3.6.1.15, 3.6.4.2, 3.6.4.3, 3.6.3.42, 3.6.3.11, 3.6.3.28, 3.6.3.30, 3.6.4.1, 3.6.4.11, 3.6.3.47, 3.6.4.6, 3.6.3.36, 3.6.3.21, 3.6.3.12, 3.6.3.18, 3.6.3.26, 3.6.3.27, 3.6.3.7, 3.6.4.9, 3.6.4.7, 3.6.3.46, 3.6.3.41, 3.6.3.49 | - | -
NTP1: Nucleoside-triphosphatase (ATP) | ATP + H2O → ADP + H+ + Phosphate | cytosol | 3.6.1.5, 3.6.3.34, 3.6.3.20, 3.6.3.53, 3.6.3.8, 3.6.3.32, 3.6.4.12, 3.6.3.48, 3.6.3.40, 3.6.3.9, 3.6.3.23, 3.6.3.22, 3.6.3.54, 3.6.3.1, 3.6.1.8, 3.6.3.29, 3.6.3.17, 3.6.3.50, 3.6.3.39, 3.6.3.19, 3.6.3.4, 3.6.3.35, 3.6.3.16, 3.6.4.4, 3.6.3.37, 3.6.4.8, 3.6.3.31, 3.6.3.6, 3.6.4.5, 3.6.3.52, 3.6.3.2, 3.6.3.14, 3.6.3.51, 3.6.3.25, 3.6.3.38, 3.6.3.33, 3.6.3.43, 3.6.4.10, 3.6.4.13, 3.6.3.3, 3.6.3.10, 3.6.3.24, 3.6.3.44, 3.6.3.15, 3.6.3.5, 3.6.1.3, 3.6.1.15, 3.6.4.2, 3.6.4.3, 3.6.3.42, 3.6.3.11, 3.6.3.28, 3.6.3.30, 3.6.4.1, 3.6.4.11, 3.6.3.47, 3.6.4.6, 3.6.3.36, 3.6.3.21, 3.6.3.12, 3.6.3.18, 3.6.3.26, 3.6.3.27, 3.6.3.7, 3.6.4.9, 3.6.4.7, 3.6.3.46, 3.6.3.41, 3.6.3.49 | ETEC_0679 or ETEC_4510 | -